L-kynurenine degradation in Salinispora tropica (strain ATCC BAA-916 / DSM 44818 / JCM 13857 / NBRC 105044 / CNB-440)

Class: Amino-acid degradation

Sub-pathway: L-alanine and anthranilate from L-kynurenine
Step 1 of 1: Kynureninase, gene kynU (Strop_3530), UniProt A4XAL2, EC 3.7.1.3
  L-kynurenine + H2O = anthranilate + L-alanine + H(+) [RHEA:16813]
  3-hydroxy-L-kynurenine + H2O = 3-hydroxyanthranilate + L-alanine + H(+) [RHEA:25143]
  Cofactors: pyridoxal 5'-phosphate
  Evidence for the pathway: by sequence model
